Organism: Homo sapiens

Steps in order:

1. Recruitment of TRAF3 to MAVS
K63polyUb-TRAF3 [cytosol] + viral dsRNA:IFIH1, viral dsRNA:K63polyUb-DDX58:MAVS [mitochondrial outer membrane] → viral dsRNA:IFIH1, viral dsRNA:K63polyUb-DDX58:MAVS:K63polyUb-TRAF3 [mitochondrial outer membrane]
TRAF3 a E3 ligase for K63-linked polyubiquitination, is one of the critical molecules required for mediating MAVS-dependent type I IFN production. TRAF3 interacts directly with MAVS (IPS-1) through the TRAF domain of TRAF3 and a TRAF-interaction motif (TIM) within MAVS (IPS-1).
Where:
  K63polyUb-TRAF3: with ubiquitinylated lysine
  viral dsRNA:IFIH1, viral dsRNA:K63polyUb-DDX58:MAVS = complex of MAVS, dsRNA:RIG-I/MDA5
  dsRNA:RIG-I/MDA5 = any of viral dsRNA:IFIH1, 2xviral dsRNA:2xK63polyUb-DDX58:2xRNF135,TRIM25:2xATP
  viral dsRNA:IFIH1 = complex of IFIH1, MDA5 ligand
  MDA5 ligand = any of MV dsRNA intermediate form, FLUAV dsRNA Stranded, RSV dsRNA
  2xviral dsRNA:2xK63polyUb-DDX58:2xRNF135,TRIM25:2xATP = complex of 2 RNF135,TRIM25,TRIM4, 2 DDX58 ligand, 2 ATP, 2 Ub-RIG-I (RIGI)
  RNF135,TRIM25,TRIM4 = any of RNF135, TRIM25, TRIM4
  DDX58 ligand = any of FLUAV dsRNA Stranded, 5'-ppp poly-U/UC RNA variants, RV RNA
  Ub-RIG-I (RIGI): with ubiquitinylated lysine at 154, ubiquitinylated lysine at 164, ubiquitinylated lysine at 172
  viral dsRNA:IFIH1, viral dsRNA:K63polyUb-DDX58:MAVS:K63polyUb-TRAF3 = complex of K63polyUb-TRAF3, viral dsRNA:IFIH1, viral dsRNA:K63polyUb-DDX58:MAVS
References, PMID: 16858409, 17190786, 16306936
Follows, from another pathway: RIG-I/MDA5 interacts with IPS-1
Next: step 2
Leads on, in another pathway, to: OTUD5 deubiquitinates TRAF3

2. TBK1/IKK epsilon complex interacts with MAVS bound TRAF3
viral dsRNA:IFIH1, viral dsRNA:K63polyUb-DDX58:MAVS:K63polyUb-TRAF3 [mitochondrial outer membrane] + TBK1/IKKi:SIKE1 [cytosol] → SIKE1 [cytosol] + dsRNA:RIG-1/MDA5:IPS-1:Ub-TRAF3:TBK1/IKKi [mitochondrial outer membrane]
Inhibitors (-): M:TBK1 [endoplasmic reticulum-Golgi intermediate compartment membrane] (active unit: M(1-221))
TRAF3 binds both mitochondrial antiviral-signaling protein (MAVS, also known as IPS‑1) and downstream interferon regulatory factor 3/7 (IRF3/7) kinases TBK1 and IKK‑epsilon (IKKi, IKBKE) and thus serves as a critical link between RIG‑I (DDX58)/MDA5 (IFIH1) adaptors and downstream regulatory kinases important for interferon regulatory factor (IRF) activation (Oganesyan et al. 2006).
SIKE (Suppressor of IKK-epsilon) interacts with IKBKE and TBK1. SIKE is associated with TBK1 under physiological conditions and dissociated from TBK1 upon viral infection. Overexpression of SIKE disrupted the interactions of IKBKE or TBK1 with RIG‑I (DDX58).
SARS-CoV-1 M protein prevents the formation of the TRAF3:TANK:TBK1/IKBKE complex and thereby inhibits TBK1/IKBKE-dependent activation of IRF3/IRF7 transcription factors (Siu KL et al. 2009).
Where:
  TBK1/IKKi:SIKE1 = complex of SIKE1, TBK1, IKBKE
  TBK1, IKBKE = any of IKBKE, TBK1
  dsRNA:RIG-1/MDA5:IPS-1:Ub-TRAF3:TBK1/IKKi = complex of TBK1, IKBKE, viral dsRNA:IFIH1, viral dsRNA:K63polyUb-DDX58:MAVS:K63polyUb-TRAF3
  M:TBK1 = complex of TBK1, M(1-221)
References, PMID: 16281057, 16306936, 19380580
Next: step 3, step 10

3. Recruitment of IRF3,IRF7
dsRNA:RIG-1/MDA5:IPS-1:Ub-TRAF3:2x(TBK1/IKBKE) [mitochondrial outer membrane] + IRF3,IRF7 [cytosol] → dsRNA:RIG-1/MDA5:IPS-1:Ub-TRAF3:TBK1,IKBKE:IRF3,IRF7 [mitochondrial outer membrane]
IRF3 and IRF7 (IRF3/IRF7) are the two major members of the interferon regulatory factor (IRF) family, involved in modulating the IFN gene expression. However, their roles are different in these processes. In the early phase of viral infection, preexisting IRF-3 is activated and induces expression of IFN beta and IFN alpha4. These early produced IFNs transcriptionally induce IRF-7, and upon viral infection, the induced high-level IRF-7 is activated and transactivates multiple IFN genes, leading to robust production of IFNs in response to viral infection. MAVS (IPS-1) interacts with both IRF3 and IRF7 and recruits them to RIG-1 (DDX58). TBK1/IKKi kinases phosphorylate and activate IRF3/IRF7.
Where:
  dsRNA:RIG-1/MDA5:IPS-1:Ub-TRAF3:2x(TBK1/IKBKE) = complex of viral dsRNA:IFIH1, viral dsRNA:K63polyUb-DDX58:MAVS:K63polyUb-TRAF3, activated TBK1, IKBKE homodimers
  activated TBK1, IKBKE homodimers = any of p-S172-IKBKE homodimer, p-S172-TBK1 homodimer
  p-S172-IKBKE homodimer = complex of 2 p-S172-IKBKE
  p-S172-IKBKE: with O-phospho-L-serine at 172
  p-S172-TBK1 homodimer = complex of 2 p-S172-TBK1
  p-S172-TBK1: with O-phospho-L-serine at 172
  IRF3,IRF7 = any of IRF3, IRF7
  dsRNA:RIG-1/MDA5:IPS-1:Ub-TRAF3:TBK1,IKBKE:IRF3,IRF7 = complex of dsRNA:RIG-1/MDA5:IPS-1:Ub-TRAF3:2x(TBK1/IKBKE), IRF3,IRF7
References, PMID: 16846591, 12692549, 16153868
Next: step 4

4. Phosphorylation and release of IRF3/IRF7
dsRNA:RIG-1/MDA5:IPS-1:Ub-TRAF3:TBK1,IKBKE:IRF3,IRF7 [mitochondrial outer membrane] + 6 ATP [cytosol] → dsRNA:RIG-1/MDA5:IPS-1:Ub-TRAF3:2x(TBK1/IKBKE) [mitochondrial outer membrane] + 6 ADP [cytosol] + phosphorylated IRF3/IRF7 [cytosol]
Enzyme or catalyst: dsRNA:RIG-1/MDA5:IPS-1:Ub-TRAF3:TBK1,IKBKE:IRF3,IRF7 [mitochondrial outer membrane], protein serine/threonine kinase activity (active unit: activated TBK1, IKBKE homodimers) (EC 2.7.11.-)
Human IRF3 is activated through a two-step phosphorylation in the C-terminal domain mediated by TBK1 and/or IKKi, requiring Ser386 and/or Ser385- site 1; and a cluster of serine/threonine residues between Ser396 and Ser405- site 2 [Panne et al 2007]. Phosphorylated residues at site 2 (Ser396—Ser405) alleviate autoinhibition to allow interaction with CBP (CREB-binding protein) and facilitate phosphorylation at site 1 (Ser385 or Ser386). Phosphorylation at site 1 is required for IRF3 dimerization.
IRF3 and IRF7 transcription factors possess distinct structural characteristics; IRF7 is phosphorylated on Ser477 and Ser479 residues [Lin R et al 2000].
Since the number of serine residues involved into IRF activation remains unclear this reaction represents a minimum stoichiometry to achieve the phosphorylation of at least 3 Ser residues per each IRF transcription factor. [Lin et al 2000, Ning et al 2008]
Where:
  phosphorylated IRF3/IRF7 = any of p-T,4S-IRF3, p-S477,479-IRF7
  p-T,4S-IRF3: with O-phospho-L-serine at 396, O-phospho-L-serine at 398, O-phospho-L-serine at 402, O-phospho-L-serine at 405, O-phospho-L-threonine at 404
  p-S477,479-IRF7: with O-phospho-L-serine at 477, O-phospho-L-serine at 479
References, PMID: 9463386, 16914100, 17526488, 14703513, 10893229, 12692549
Next: step 5
Leads on, in another pathway, to: Dimerization of phosphorylated IRF3/IRF7

5. Dimerization of Phospho IRF3 or phospho IRF7
3 phosphorylated IRF3/IRF7 → p-2S-IRF7:p-2S-IRF7 + IRF3-P:IRF7-P + IRF3:IRF3 phosphorylated
Location: cytosol
Phosphorylation of these transcription factors IRF3 and IRF7 results in a conformational change that allows their dimerization to form homo- or hetero dimers. Each of the three different combinations of dimers (IRF3:IRF3, IRF7:IRF7 and IRF3:IRF7) may selectively effect the transcription of IFN-alpha gene subfamilies and IFN-beta genes.
Where:
  p-2S-IRF7:p-2S-IRF7 = complex of 2 p-S477,479-IRF7
  IRF3-P:IRF7-P = complex of p-S477,479-IRF7, p-T,4S-IRF3
  IRF3:IRF3 phosphorylated = complex of 2 p-T,4S-IRF3
References, PMID: 12604599
Next: step 6

6. Translocation of phosphorylated IRF3,IRF7 dimers into nucleus
p-2S-IRF7:p-2S-IRF7 [cytosol] + IRF3-P:IRF7-P [cytosol] + IRF3:IRF3 phosphorylated [cytosol] → 2xp-S477,S479-IRF7 [nucleoplasm] + p-T,4S-IRF3:p-T,4S-IRF3 [nucleoplasm] + IRF3-P:IRF7-P [nucleoplasm]
Phosphorylated IRF dimers after dimerization translocates into the nucleus and associate with general coactivators like CBP/p300 and bind to type-I IFN promoter region.
Where:
  2xp-S477,S479-IRF7 = complex of 2 p-S477,S479-IRF7
  p-S477,S479-IRF7: with O-phospho-L-serine at 477, O-phospho-L-serine at 479
  p-T,4S-IRF3:p-T,4S-IRF3 = complex of 2 p-5S-IRF3
  p-5S-IRF3: with O-phospho-L-serine at 396, O-phospho-L-serine at 398, O-phospho-L-serine at 402, O-phospho-L-serine at 405, O-phospho-L-threonine at 404
References, PMID: 12604599
Next: step 7
Leads on, in another pathway, to: Formation of VAF (virus-activated factor) complex

7. Interaction of CBP/p300 with p-IRF3 dimer
p-T,4S-IRF3:p-T,4S-IRF3 + CBP/p300 → IRF3-P dimer:CBP/p300
Location: nucleoplasm
Inhibitors (-): CREBBP:1C | IRF3:1C
Phosphorylated IRF3 dimer translocated to the nucleus and interacts with the coactivator CBP/p300. This interaction prevents the export of activated IRF3 dimer from nucleus. It may also alter the conformation of the DNA binding domain of IRF3 and induce specific DNA binding of IRF3 (Sato et al, 1998; Yoneyama et al, 1998; Lin et al, 1999). The interaction is inhibited by human respiratory syncytial virus (hRSV) non-structural protein NS1, which binds to both IRF3 and CREBBP (Ren et al, 2011).
Where:
  CBP/p300 = any of CREBBP, EP300
  IRF3-P dimer:CBP/p300 = complex of p-T,4S-IRF3:p-T,4S-IRF3, CBP/p300
  CREBBP:1C = complex of 1C, CREBBP
  IRF3:1C = complex of p-T,4S-IRF3:p-T,4S-IRF3, 1C
References, PMID: 9541017, 9463386, 10082512, 21632562
Next: step 8

8. p-T,4S-IRF3:p-T,4S-IRF3:CREBBP, EP300 binds promoters of Interferon-beta
IFNB1 gene + IRF3-P dimer:CBP/p300 → IRF3 bound to IFN-beta promoter
Location: nucleoplasm
IRF3:CBP/p300 complex binds specifically to IFN-beta promoter region and induces IFN-beta mRNA expression.
Where:
  IRF3 bound to IFN-beta promoter = complex of IFNB1 gene, IRF3-P dimer:CBP/p300
References, PMID: 9541017
Next: step 9

9. Expression of interferon-beta
IFNB1 gene [nucleoplasm] → IFNB1 [extracellular region]
Positive regulators: IRF3 bound to IFN-beta promoter [nucleoplasm] (active unit: IRF3-P dimer:CBP/p300)
The IFN-beta genes are transcribed and translated yielding IFNB proteins which are secreted. This process is positively regulated by IRF3:CBP/p300 transcription factor complex.
References, PMID: 11244049, 20627800

10. TBK1 or IKBKE forms homodimers
TBK1, IKBKE [cytosol] + dsRNA:RIG-1/MDA5:IPS-1:Ub-TRAF3:TBK1/IKKi [mitochondrial outer membrane] → dsRNA:RIG-1/MDA5:IPS-1:Ub-TRAF3:2xTBK1/IKKi [mitochondrial outer membrane]
RIG‑I‑like receptors (RLRs) recognize RNAs from various RNA viruses and activate the mitochondrial antiviral‑signaling protein (MAVS, IPS-1) adaptor protein. MAVS recruits the serine/threonine protein kinase TBK1 (tumor necrosis factor (TNF) receptor‑associated factor (TRAF) family member‑associated NF‑κB activator (TANK)‑binding kinase 1) and/or its close homolog inhibitor‑kappa‑B kinase (IKK) epsilon (IKKε or IKBKE) via TRAFs. Imunoprecipitation combined with mass spectrometry (MS)-based proteomic assays identified interactors of endogenous TBK1, such as TANK and NAP1, in SeV or HHV-1 (HSV-1)-infected human acute monocytic leukemia cells (THP‐1) cells (Shang L et al. 2018). TBK1 and IKBKE trigger phosphorylation of interferon regulatory factor 3 (IRF3) and IRF7 and subsequent expression of type I interferons (IFNs; IFN‑α/β). Both TBK1 and IKBKE directly phosphorylate IRF3 and IRF7 targeting identical residues within the C-terminal signal-responsive domain (McWhirter SM et al. 2004; tenOever BR et al. 2004). Type I IFNs can induce the expression of numerous antiviral genes called interferon‑stimulated genes (ISGs). Structural studies revealed a dimeric assembly of TBK1 that is stabilized by an extensive network of interactions among the kinase, ubiquitin‑like (ULD) and scaffold/dimerization (SDD) domains of TBK1 (Larabi A et al. 2013; Tu D et al. 2013). IKBKE was also reported to form dimers (Nakatsu Y et al. 2014). Even though the contacts that stabilize the TBK1 dimer are largely conserved in IKKε (IKBKE), studies reported differences in activation mechanisms between TBK1 and IKBKE (Larabi A et al. 2013; Tu D et al. 2013; Nakatsu Y et al. 2014). While the C‑terminal region was required for dimerization of IKBKE and downstream signaling, a C‑terminally truncated fragment of TBK1 formed a homodimer both in vitro and in vivo and was able to induce IRF3 phosphorylation (Nakatsu Y et al. 2014). Mutants that interfere with TBK1 dimerization showed significantly reduced trans‑autophosphorylation upon expression in human embryonic kidney 293 (HEK293) cells (Larabi A et al. 2013). An intact TBK1 dimer was modified by K63‑linked polyubiquitination on lysine 30 and lysine 401, and these modifications were required for TBK1 activation in HEK293 cells (Tu D et al. 2013). Similar findings were reported for IKBKE (Zhou AY et al. 2013). Further, interferon‑β expression was ablated in TBK1‑/‑ mouse embryo fibroblasts (MEFs) cells reconstituted with dimerization defective TBK1 mutants (Tu D et al. 2013). Structural studies suggest that TBK1 dimerization is required for activation via transautophosphorylation at Ser172 of dimeric TBK1 (Larabi A et al. 2013; Tu D et al. 2013; Ma X et al. 2012). However, familial amyotrophic lateral sclerosis (ALS)‑associated TBK1 mutations in ULD or SDD displayed defects in dimerization of TBK1 without losing kinase activity (Ye J et al. 2019). These observations suggest that TBK1 dimerization is not required for kinase activation. Rather, dimerization seems to increase protein stability and enables efficient kinase‑substrate interactions (Ye J et al. 2019).
Where:
  dsRNA:RIG-1/MDA5:IPS-1:Ub-TRAF3:2xTBK1/IKKi = complex of TBK1:TBK1, IKBKE:IKBKE, viral dsRNA:IFIH1, viral dsRNA:K63polyUb-DDX58:MAVS:K63polyUb-TRAF3
  TBK1:TBK1, IKBKE:IKBKE = any of TBK1:TBK1, IKBKE:IKBKE
  TBK1:TBK1 = complex of 2 TBK1
  IKBKE:IKBKE = complex of 2 IKBKE
References, PMID: 15367631, 24722368, 23453969, 22619329, 29251827, 23453972, 14679297, 31748271, 23453971
Next: step 11

11. TBK1, IKBKE are autophosphorylated at Ser172
dsRNA:RIG-1/MDA5:IPS-1:Ub-TRAF3:2xTBK1/IKKi [mitochondrial outer membrane] + ATP [cytosol] → dsRNA:RIG-1/MDA5:IPS-1:Ub-TRAF3:2x(TBK1/IKBKE) [mitochondrial outer membrane] + ADP [cytosol]
Enzyme or catalyst: dsRNA:RIG-1/MDA5:IPS-1:Ub-TRAF3:2xTBK1/IKKi [mitochondrial outer membrane], protein serine/threonine kinase activity (active unit: TBK1:TBK1, IKBKE:IKBKE) (EC 2.7.11.-)
Inhibitors (-): TBK1:pp1ab-nsp13 [cytosol] (active unit: Helicase (rep)(5325-5925))
Viral nucleic acids are sensed by cellular pattern-recognition receptors (PRRs), such as RIG-I-like receptors (RLR). RLRs activate the adaptor protein called mitochondrial antiviral-signaling protein (MAVS). MAVS recruits TBK1 (tumor necrosis factor (TNF) receptor-associated factor (TRAF) family member-associated NF-κB activator (TANK)-binding kinase 1) and/or its close homolog inhibitor-kappa-B kinase (IKK) epsilon (IKKε or IKBKE) via TRAFs (Fitzgerald KA et al. 2003; Fang R et al. 2017). The enzymatic activity of TBK1/IKBKE is initiated by phosphorylation at Ser172 located in the T loop of the TBK1 and IKKε kinase domains, which is essential for the enhancement of kinase activity (Shimada T et al. 1999; Kishore N et al. 2002; Ma X et al. 2012; Gu L et al. 2013). TBK1 forms a homodimer (Larabi A et al. 2013; Tu D et al. 2013) and structural studies suggest that dimerization of TBK1 precludes autophosphorylation and activation in cis (Larabi A et al. 2013). IKBKE is also a dimer (Nakatsu Y et al. 2014). Other kinases such as IKKs were also implicated in TBK1/IKBKE activation (Fang R et al. 2017). Further, K63-linked polyubiquitination on Lys30 and Lys401 enhanced TBK1/IKBKe activation in HEK293 cells (Tu D et al. 2013; Zhou AY et al. 2013).
Activated TBK1 and IKBKE (IKKε) in turn trigger phosphorylation of interferon regulatory factor 3 (IRF3) and IRF7 and subsequent expression of type I interferons (IFNs; IFN-α/β). Type I IFNs can induce the expression of numerous antiviral genes called interferon-stimulated genes (ISGs).
Many viruses have evolved numerous mechanisms to evade antiviral action of type I IFNs by acting at the level of the TBK1/IKBKE kinases. For example, nonstructural protein 13 (nsp13) of severe acute respiratory syndrome coronavirus type 2 (SARS-CoV-2) binds and blocks TBK1 phosphorylation, while nsp6 binds TBK1 to suppress TBK1-mediated phosphorylation of IRF3 (Xia H et al. 2020). SARS-CoV-2 membrane protein M interacts with MAVS and TBK1 thus preventing the formation of MAVS signalosome (Zheng Y et al. 2020).
Where:
  TBK1:pp1ab-nsp13 = complex of Helicase (rep)(5325-5925), TBK1
References, PMID: 10421793, 24722368, 23453969, 22619329, 23478265, 33372174, 32979938, 12692549, 23453972, 11839743, 23453971, 29125880

Genes (15): CREBBP, EP300, IFIH1, IFNB1, IKBKE, IRF3, IRF7, MAVS, RIGI, RNF135, SIKE1, TBK1, TRAF3, TRIM25, TRIM4
Severe acute respiratory syndrome coronavirus 2 genes: M, rep
Human respiratory syncytial virus A2 genes: 1C

These steps make up the pathway: TRAF3-dependent IRF activation pathway
Reactome R-HSA-918233

Part of: DDX58/IFIH1-mediated induction of interferon-alpha/beta

MAVS via its TRAF-interaction motif (TIM) directly interacts with TRAF3 and recruits TRAF3 to the signaling complex. TRAF3 acts as a scaffold for the assembly of a signaling complex composed of IKK epsilon/TBK1, leading to the activation of transcription factors IRF3/IRF7.
References, PMID: 17190786, 16306936